SynGO synapse annotation of Actc1
GO-CAM causal activity model. Organism: Mus musculus.
Rationale: Using VGLUT1 Venus Knock In Mice, synaptosomes were purified using sucrose sedimentation followed by FAC sorting (titled Fluorescence Activated Synaptosome Sorting (FASS) in the paper). Samples were then separated on SDS-PAGE gels and then analyzed by LC-MS/MS.. Experimental description: GENERATION OF VGLUT1VENUS KI MICE. The targeting vector was constructed on the basis of a 14 kb genomic clone of the VGLUT1 locus in pBluescript, which had been isolated from a λFIXII genomic library of the SV129 mouse strain (Stratagene). In the targeting vector, the STOP codon in the last coding exon (exon 12) of the VGLUT1 gene was replaced in-frame by a venus-loxP-neor-loxP cassette using recombineering techniques with engineered primers. The Venus cDNA was kindly provided by Dr. A. Miyawaki (RIKEN, Wako, Japan), and the recombineering toolbox was provided by Dr. N. Copeland (NCI, Frederick, MD). The venus-loxP-neor-loxP cassette was inserted between a 6.7 kb genomic sequence in 5' position and a 7.9 kb genomic sequence in 3' position (Fig. 1C). Mice carrying the mutated VGLUT1VenusNeo gene (VGLUT1vn/+) were generated by homologous recombination in embryonic stem cells (SV129/ola) as described previously (Thomas and Capecchi, 1987; Augustin et al., 1999) and identified by Southern blotting or PCR (Fig. 1D,E). To eliminate deleterious effects of the neomycin resistance gene, we crossed heterozygous VGLUT1vn/+ mice with EIIa-cre mice that express Cre recombinase in early embryonic stages (Lakso et al., 1996). Successfully recombined VGLUT1Venus alleles (v/+) in offspring from these interbreedings were genotyped by PCR (Fig. 1D). Except for initial comparative analyses of VGLUT1VenusNeo and VGLUT1Venus mice (Fig. 1), Cre recombined VGLUT1Venus mice were used for all experiments. All experiments were performed with littermates derived from crossing heterozygous VGLUT1v/+ or homozygous VGLUT1v/v mice (F2 SV129/ola × C57BL/6 genetic background). All live imaging experiments were performed on VGLUT1v/v mice. The probe used for embryonic stem (ES) cell screening by Southern blot was amplified from the VGLUT1 locus. It is located on the mouse chromosome 7 contig NT_039424.7 at position 6081938-6082223. The following oligonucleotides were used for genotyping PCRs: 9420, CTGGCTGGCAGTGACGAAAG; 9421, CGCTCAGGCTAGAGGTGTATGGA; 9423, CTTCAAGATCCGCCACAACATCG; 4174, CGCATCGCCTTCTATCGCCTTCTT. Oligonucleotides 9420 and 9421 were used to amplify the WT VGLUT1 allele, oligonucleotides 9421 and 9423 were used to amplify the VGLUT1v allele, and oligonucleotides 9421 and 4174 were used to amplify the VGLUT1vn allele. (Herzog et. al. In vivo imaging of intersynaptic vesicle exchange using VGLUT1 Venus knock-in mice. J Neurosci 2011 Oct 26: 31(43): 15544-59. PMID: 22031900)
Gene products: Actc1

Annotated activities:
1. activity of Actc1 [cell fractionation, mass spectrometry: PMID 24413018]
   occurs in: synapse (part of glutamatergic synapse (part of forebrain)) [PMID 24413018]